CTSK: pathway-derived functional interactions
Reactome functional interaction network. Organism: Homo sapiens.

- CTSK acts on [catalysis] COL18A1, MMP13, MMP7, TLR7, TLR9.
- CTSK is acted on by [expression control] SPI1.
- CTSK is functionally linked, without direction, to [same complex, shared input] SERPINB13.